Organism: Bacillus subtilis 168
Source: DBTBS 4.1

Genes
Genes Synonyms Direction Genome position Function COG ID
natA
+ 1062591..1063487 COG4152R
natB
+ 1063480..1064739 COG1668CP

Operon evidence: Northern blotting (2.0 kb transcript)
Reference: Cheng J, et al. (1997)

Promoters

Binding factor Regulation Location Absolute position Binding seq.(cis-element) Experimental evidence
NatR Positive -79:-33 296323..296368 ATCCCATTTCACGACATAAAAAGAACTCTTCGCGACAACTTTATCC Ogura M, et al (2007): GS, FT
SigA Promoter -50:+10 296352..296411 TCGCGACAACTTTATCCAACTAATCCAGCTTTTCGTATATAGTCATTACTAGAAATAAAG Ogura M, et al (2007): PE

Terminator

Terminator sequence Absolute position Position from stop codon Free energy [kcal/mol] Downstream of
CGAAAGGAGAAATACACTTTCTCCTTTTTGTATATCCTG
     >>>>>>>     <<<<<<<
298341..298359
-765146..-765128
-9.8
natA

Regulated operon: natAB
